N4-hydroxy-1-aminopropane (cpd22610) in ModelSEED biochemistry

formula C3H11N2O, charge 1, mass 90.0; SMILES [NH3+]CCCNO; InChIKey ANASLDNQNLOBFE-UHFFFAOYSA-O

Synonyms: N-(3-aminopropyl)hydroxylamine

MetaCyc CPD-1022

Formed in:
- NADPH + O2 + 1,3-Propanediamine => H2O + NADP + N4-hydroxy-1-aminopropane (rxn24203, EC 1.14.13.M65)
Consumed in:
- Acetyl-CoA + N4-hydroxy-1-aminopropane <=> CoA + N4-acetyl-N4-hydroxy-1-aminopropane (rxn24204, EC 2.3.1.M54)
- (2E)-Decenoyl-CoA + N4-hydroxy-1-aminopropane <=> CoA + N3-dec-2-enoyl-N3-hydroxy-1,3-diaminopropane (rxn43846)
- Decanoyl-CoA + N4-hydroxy-1-aminopropane <=> CoA + N3-decanoyl-N3-hydroxy-1,3-diaminopropane (rxn45326)
- (2E)-Octenoyl-CoA + N4-hydroxy-1-aminopropane <=> CoA + N3-oct-2-enoyl-N3-hydroxy-1,3-diaminopropane (rxn46661)